Pathway figure: Immunomodulatory Effects of BRAF, MEK, and CDK4/6 Inhibitors: Implications for Combining Targeted Therapy and Immune Checkpoint Blockade for the Treatment of Melanoma
Paper: Immunomodulatory Effects of BRAF, MEK, and CDK4/6 Inhibitors: Implications for Combining Targeted Therapy and Immune Checkpoint Blockade for the Treatment of Melanoma. Emily J. Lelliott, et al. Front Immunol. 2021;12:661737. PMC8137893, F1
Text mining of the figure suggests these Homo sapiens genes: NRAS, BRAF, CCND1, CDK6, CDK4

Caption: MAPK/ERK and p16/CyclinD-CDK4/6/RB signaling pathways in health and disease. (A) In healthy cells, growth factors bind receptor tyrosine kinases on the surface of the cell to stimulate proliferation and survival through the MAPK/ERK signaling pathway, which is mediated through a cascade of phosphorylation events (NRAS → BRAF → MEK → ERK). MAPK/ERK signaling promotes cyclin D1-CDK4/6 complex formation. Inhibition of CDK4/6 by p16 prevents CDK4/6-mediated phosphorylation of RB, thereby allowing RB to carry out its tumor suppressive function. (B) BRAFV600 mutations and loss of p16 are often seen in melanoma. BRAFV600 is constitutively active and promotes aberrant overactivation of MAPK/ERK signaling. In the absence of p16, CDK4/6 phosphorylates and inhibits the tumor suppressor RB. These events lead to uncontrolled cellular proliferation and survival. (C) Clinical inhibitors against BRAFV600, MEK and CDK4/6 block MAPK/ERK signaling and CDK4/6-mediated suppression of RB, thereby attenuating cell cycle and survival.
